Pathway figure: Clinical implementation pathway based on predicted hidden blood loss (HBL) risk stratification
Paper: Prediction of hidden blood loss after intramedullary nail fixation of femoral shaft fractures in elderly patients: development and validation of a clinical nomogram based on Gamma regression. Youming Zhao, et al. BMC Geriatr. 2026;26(NA). PMC13227864, F7

Caption: Clinical implementation pathway based on predicted hidden blood loss (HBL) risk stratification. This pathway outlines a personalized management strategy for elderly patients with femoral shaft fractures (FSF). Following admission and preoperative assessment, the patient’s HBL risk is calculated using the nomogram. Based on the predicted HBL volume, patients are stratified into three distinct risk groups, each triggering a tailored management plan: Low Risk (HBL < 900 mL):​ Standard perioperative care is applied, including routine hemodynamic monitoring and a postoperative hemoglobin check at 24 hours. Intermediate Risk (HBL 900–1300 mL):​ Enhanced monitoring is initiated, involving scheduled postoperative hemoglobin assessments at 6 and 24 hours, coupled with consideration for iron supplementation. High Risk (HBL > 1300 mL):​ Aggressive, multimodal management is mandated. This includes preoperative administration of tranexamic acid (TXA), ensuring blood product availability, and close postoperative monitoring in a high-dependency setting. All patients receive foundational postoperative care, including daily hemoglobin monitoring and early mobilization. This risk-adapted framework aims to optimize outcomes by aligning intervention intensity with individual patient risk, potentially reducing transfusion needs and complications related to significant blood loss
